A compound

Properties
Formula: C12H22O17P3R

Reactions
1,7-Diphospho-1-epi-valienol + Nucleoside triphosphate <=> this compound + Diphosphate (R11246, EC 2.7.7.91)
this compound + dTDP-4-amino-4,6-dideoxy-D-glucose <=> dTDP-acarviose-7-phosphate (R11247, EC 2.4.-.-)

Pathways
Acarbose and validamycin biosynthesis (map00525)
Metabolic pathways (map01100)
Biosynthesis of secondary metabolites (map01110)

Modules
Acarbose biosynthesis, sedoheptulopyranose-7P => acarbose (M00814)

The compound described above: NDP-1-epi-valienol 7-phosphate
KEGG compound C21207

Cross-references
PubChem: 315431322
